Relations of Homo sapiens ZNHIT2 in Comparative Toxicogenomics Database, through Pathway Commons
Gene-to-gene relations here were derived automatically, often by joining two papers through a shared chemical. They need not mean that one gene acts on the other.

ZNHIT2 is affected by 2,3,7,8-tetrachlorodibenzodioxine [PMID 29704546]; CGP 52608 [PMID 28238834]; CH-223191 [PMID 29704546]; FR900359 [PMID 37730182]; N(alpha)-methyl-L-tryptophan [PMID 31054353]; amiodarone [PMID 19774075]; benzo[a]pyrene [PMID 17879257, 22228805]; cadmium atom [PMID 24376830]; cisplatin [PMID 27392435]; copper(II) sulfate [PMID 19549813]; methotrexate [PMID 24449571]; ozone [PMID 35430440]; sodium arsenite [PMID 34032870]; urethane [PMID 28818685]; valproic acid [PMID 25979313].
ZNHIT2 is in a complex with RORA.